# Belladonna root (JP18)
KEGG drug D03224

Properties
* Source: Atropa belladonna
* Component: Hyoscyamine, Atropine, Norhyoscyamine, Scopolamine

Efficacy
* Muscle relaxant, Mydriatic

Classification
* Anatomical Therapeutic Chemical (ATC) classification > A ALIMENTARY TRACT AND METABOLISM > A03 DRUGS FOR FUNCTIONAL GASTROINTESTINAL DISORDERS > A03B BELLADONNA AND DERIVATIVES, PLAIN > A03BA Belladonna alkaloids, tertiary amines > A03BA04 Belladonna total alkaloids
* Risk category of Japanese OTC drugs > Second-class OTC drugs > Inorganic and organic chemicals > Belladonna extract
* Risk category of Japanese OTC drugs > Second-class OTC drugs > Crude drugs > Belladonna
* Risk category of Japanese OTC drugs > Third-class OTC drugs > Crude drugs > Belladonna
* Crude drugs > Dicot plants: asterids > Solanaceae (nightshade family)
* Drugs listed in the Japanese Pharmacopoeia > Crude drugs

Comment
* Major component: Hyoscyamine
* ATC code: A03BA04
* Chemical structure group: DG00054

Cross-references
* CAS: 8007-93-0
* PubChem: 17397377
